NAD(+) biosynthesis in Bartonella quintana (strain Toulouse) (Rochalimaea quintana)

Class: Cofactor biosynthesis

Sub-pathway: nicotinate D-ribonucleotide from nicotinate
Step 1 of 1: Nicotinate phosphoribosyltransferase, gene pncB (BQ00840), UniProt Q6G0X7, EC 6.3.4.21
  5-phospho-alpha-D-ribose 1-diphosphate + nicotinate + ATP + H2O = nicotinate beta-D-ribonucleotide + ADP + phosphate + diphosphate [RHEA:36163]
  Evidence for the pathway: by sequence model
